Text mining of the figure suggests these Homo sapiens genes: MIR1231, MMP9, ADAM9, TP53INP1, IL26, SOD2, CAT, DCK
Text mining of the figure suggests these Mus musculus genes: Caf, Mmp9, Adam9, Sod2, Cat, Dck, te

Caption: Schematic diagram depicting a proposal model of the complex relationship between autophagy and exosomes in the context of pancreas ductal adenocarcinoma (PDAC) and its environment. The autophagy pathway and exosomes biogenesis are suggested to be highly interconnected. Both pathways share several structures of the endo-lysosomal system. In the context of PDAC and its tumor microenvironment, autophagy and exosomal processes are mutually influenced and condition tumor behavior responding to the pressure of the immune system. (1) – violet arrows - Cancer-associated fibroblasts (CAFs) foster proliferation and chemoresistance. Exosomes bearing miR-106b are released by gemcitabine-treated CAFs increasing proliferation and survival of PDAC cell lines. The effector response is traduced in cancer cells as induction of chemoresistance-inducing factors, Snail, and miR-146a, and TP53INP1. (2) – light blue arrows - Bone marrow mesenchymal stem cell (BMSC)-derived exosomes contain miR-126-3p and miR-1231, which in turn inhibit proliferation, invasion and metastasis and promotes apoptosis by down-regulation of disintegrin and metalloproteinase-9 (ADAM9). (3) – brown arrows - Vesicles from tumor-associated stroma cells (TASC) are enriched in miR-145. This molecule possesses tumor suppressor action on target cells by inducing apoptosis. (4) – green arrows - NK-derived exosomes mediate tumor cells suppression by two mechanisms. One of them is Fas-FasL interaction between exosomes and tumoral cells. The other mechanism is mediated by excessive uptake by cancer cells of exosomes carrying miR-3607-3p which possess tumor suppressive qualities and decrease IL-26 expression. (5) – purple arrows – PDAC tumor exosomes (TEXs) bearing c-Met and PD-L1 enhance carcinogenesis. c-Met provides proliferation, migration, and an anti-apoptotic status in recipient cancer cells. PD-L1 guarantees evasion of immune control. (6) – black arrow – TEXs from highly invasive cells carry ZIP4, miR-125b-5p and miR-5703 towards weakly invasive cancer cells enhancing the aggressiveness of these last and promoting an increased invasive potential. (7) – orange arrows – In response to gemcitabine treatment, chemoresistant PDAC cancer cells are capable of transferring their resistance properties to neighboring cells through exosomes. They release TEXs bearing miR-155 and induce upregulation of SOD2 and CAT meanwhile DCK, a gene related to gemcitabine metabolism, is downregulated. Furthermore, exosomes from different cell types of tumor microenvironment condition autophagy response and affect PDAC behavior. EE, Early endosomes; LE/MVB, Late Endosomes/Multivesicular bodies; ER, endoplasmic reticulum; TEX, Tumor-derived exosomes.
Paper: Autophagy-Mediated Exosomes as Immunomodulators of Natural Killer Cells in Pancreatic Cancer Microenvironment. Daniela L. Papademetrio, et al. Front Oncol. 2020;10:622956. PMC7933474, F1
Pathway figure: Schematic diagram depicting a proposal model of the complex relationship between autophagy and exosomes in the context of pancreas ductal adenocarcinoma (PDAC) and its environment
